Drug metabolism - cytochrome P450 in an organism that the file does not name
Subsystem of OptFlux repository model iCM925, a genome-scale metabolic model of an organism that the file does not name. It holds 3 reactions and 1 gene.

- aldpmnd + 2 h + nadh => acphosphmd + nad in the cytoplasm. APPNADOR, encoded by Cbei_0305.
- 4hydxy5phenyltetra13ox2one + nad => 5phenyl13ox24dione + 2 h + nadh in the cytoplasm. HPTHONADOR, encoded by Cbei_0305.
- 2phenyl13pdmc + nad => 3carbam2phenyl + 2 h + nadh in the cytoplasm. PPDMCNADOR, encoded by Cbei_0305.